Automatic matches of the figure's words to Homo sapiens gene names (unchecked): TRAF3, TRAF2, RELA, RELB, BCL2

Caption: Key aspects of BAFF-R, TACI, and BCMA signaling within the context of CVID. BAFF-R is distinguished by its ability to signal via the non-canonical NF-kB pathway to induce Bcl-2 and other pro-survival factors. Lack of memory B cells and plasma cells expressing TACI and BCMA in CVID may increase signaling via BAFF-R. CSR, class-switch recombination; TI, T-independent.
Paper: B Cell Dysregulation in Common Variable Immunodeficiency Interstitial Lung Disease. Erik M. Matson, et al. Front Immunol. 2020;11:622114. PMC7892472, Figure 1
Pathway figure: Key aspects of BAFF-R, TACI, and BCMA signaling within the context of CVID
